The Particulate Methane Monooxygenase (pMMO) Family (TC 9.B.280)
============================================================

Transporter Classification Database family. Class 9: Incompletely Characterized Transport Systems; subclass 9.B: Putative transport proteins. 2 transport systems.

9.B.280.1.1  
Substrates: methane
Proteins: G4SZ63 - Particulate methane monooxygenase, A subunit; G4SZ64 - Particulate methane monooxygenase, B subunit; G4SZ62 - Particulate methane monooxygenase, C subunit
Structures: 6CXH

9.B.280.1.2  
Substrates: methane
Proteins: pmoB1 (G1UBD1) - Particulate methane monooxygenase alpha subunit - Methylococcus capsulatus (strain ATCC 33009 / NCIMB 11132 / Bath); pmoA1 (Q607G3) - Particulate methane monooxygenase beta subunit - Methylococcus capsulatus (strain ATCC 33009 / NCIMB 11132 / Bath)